Pathway figure: Ang/Tie signalling pathway under physiological and pathophysiological conditions
Paper: Angiopoietin/Tie2 signalling and its role in retinal and choroidal vascular diseases: a review of preclinical data. Antonia M. Joussen, et al. Eye (Lond). 2021 May;35(5):1305-1316. PMC8182896, F2
Possible Homo sapiens genes, matched automatically to the figure's text: IQGAP1, TIE1, ICAM1, VCAM1, CDH5, GRB2, RAC1, TIA1, FOXO1, VEGFA

Caption: The Ang/Tie pathway regulates vascular stability under physiological and pathological conditions. The receptor components of the Ang/Tie pathway, Tie1 and Tie2, are expressed primarily in the endothelium. In a healthy vessel (left), Ang-1/Tie2 signalling at cell–cell junctions leads to downstream activation of the PI3K/AKT pathway and induction of eNOS and survivin, leading to EC survival. Tie2-mediated phosphorylation of FOXO1 prevents its nuclear translocation, inhibiting transcription of its target genes, including Ang-2, while inhibition of NFκB cells suppresses the expression of inflammatory genes such as ICAM-1, VCAM-1 and E-selectin. Ang-1/Tie2 signalling via GTPase pathways (Rac1/Rap1 or Iqgap1/Rap1) results in cortical actin cytoskeleton stabilisation. In migrating ECs, Tie2 is localised at the cell–extracellular matrix contacts and preferentially activates ERK signalling. Recruitment of adaptor proteins such as DOKR and GRB2 to the Tie2 receptor supports PI3K-mediated EC migration. Overall, Ang-1/Tie2 signalling and its downstream effects promote EC integrity, contributing to vascular stability. In a diseased vessel (right), Ang-2/Tie2 signalling leads to pericyte detachment, which sensitises the retinal vasculature to VEGF and other proinflammatory factors via activation of FOXO1 target genes, downregulation of Tie1 and consequent suppression of Tie2. Cells are not represented to scale. ABIN2 A20-binding inhibitor of nuclear factor kappa B, AKT protein kinase B, Ang angiopoietin, Ang-1 angiopoietin-1, Ang-2 angiopoietin-2, DOKR Dok-related protein, EC endothelial cell, eNOS endothelial nitric oxide synthase, ERK extracellular signal–regulated kinase, FAK focal adhesion kinase, FOXO1 forkhead box protein O1, GRB2 growth factor receptor–bound protein 2, ICAM-1 intracellular cell adhesion molecule-1, Iqgap1 IQ domain GTPase-activating protein 1, NFκB nuclear factor kappa B, P phosphorylated, PI3K phosphatidylinositol 3-kinase, Tie tyrosine kinase with immunoglobulin and endothelial growth factor homology domains, Tyr tyrosine, VCAM-1 vascular cell adhesion molecule-1, VE-cadherin vascular endothelial cadherin, VEGF vascular endothelial growth factor, VEGF-A vascular endothelial growth factor-A, VEGFR vascular endothelial growth factor receptor, VE-PTP, vascular endothelial protein tyrosine phosphatase.
